LPS O-antigen biosynthesis in Shigella boydii

Class: Bacterial outer membrane biogenesis

Member: UDP-Gal:alpha-D-GlcNAc-diphosphoundecaprenol beta-1,4-galactosyltransferase, gene wfeD, UniProt B5L3X1, EC 2.4.1.304
  N-acetyl-alpha-D-glucosaminyl-di-trans,octa-cis-undecaprenyl diphosphate + UDP-alpha-D-galactose = beta-D-Gal-(1->4)-alpha-D-GlcNAc-di-trans,octa-cis-undecaprenyl diphosphate + UDP + H(+) [RHEA:36751] PMID:21057010
  Cofactors: Mn(2+), Ni(2+), Pb(2+)
